Mir338 (MGI:MGI:3619352)
GO-CAM causal activity model. Organism: Mus musculus.

Annotated activities:
- Mir338 acts causally upstream of or within cellular response to growth factor stimulus [direct assay: PMID 20223197]
- Mir338 acts causally upstream of or within long-term synaptic potentiation [expression pattern: PMID 25858512]
- Mir338 acts causally upstream of or within negative regulation of osteoblast differentiation [direct assay: PMID 21628588]
- Mir338 acts causally upstream of or within myelination [direct assay: PMID 20805985]
- Mir338 acts causally upstream of or within negative regulation of gene expression [direct assay: PMID 21628588]
- Mir338 acts causally upstream of or within sensory perception of sound [expression pattern: PMID 23646144]
Other statements:
- Mir338 (part of RISC complex) [direct assay: PMID 23185045]